(25S)-3alpha,7alpha,12alpha-Trihydroxy-5beta-cholestan-26-oyl-CoA (cpd17481) in ModelSEED biochemistry

formula C48H76N7O20P3S, charge -4; SMILES C[C@H](CCC[C@H](C)C(=O)SCCNC(=O)CCNC(=O)[C@H](O)C(C)(C)COP(=O)([O-])OP(=O)([O-])OC[C@H]1O[C@@H](n2cnc3c(N)ncnc32)[C@H](O)[C@@H]1OP(=O)([O-])[O-])[C@H]1CC[C@H]2[C@@H]3[C@H](O)C[C@@H]4C[C@H](O)CC[C@]4(C)[C@H]3C[C@H](O)[C@]12C; InChIKey MNYDLIUNNOCPHG-SEGQUPMDSA-J

Synonyms: (25S)-3alpha,7alpha,12alpha-trihydroxy-5beta-cholestan-26-oyl-coenzyme A(4-); (25S)-3alpha,7alpha,12alpha-trihydroxy-5beta-cholestanoyl-CoA; (25S)-THCA-CoA(4-); (25S)-trihydroxy-5beta-cholestanoyl-CoA; 3'-phosphonatoadenosine 5'-{3-[(3R)-3-hydroxy-2,2-dimethyl-4-oxo-4-({3-oxo-3-[(2-{[(25S)-3alpha,7alpha,12alpha-trihydroxy-5beta-cholestan-26-oyl]sulfanyl}ethyl)amino]propyl}amino)butyl] diphosphate}; trihydroxycoprostanoyl-CoA

KEGG C17343; MetaCyc CPD-10505; ChEBI 77251

Formed in:
- (25R)-3alpha,7alpha,12alpha-Trihydroxy-5beta-cholestan-26-oyl-CoA <=> (25S)-3alpha,7alpha,12alpha-Trihydroxy-5beta-cholestan-26-oyl-CoA (rxn14311, EC 5.1.99.4)
- ATP + CoA + 3alpha,7alpha,12alpha-Trihydroxy-5beta-cholestanate <=> PPi + AMP + (25S)-3alpha,7alpha,12alpha-Trihydroxy-5beta-cholestan-26-oyl-CoA (rxn15477, EC 6.2.1.7)
- FADH2 + 3alpha,7alpha,12alpha-Trihydroxy-5beta-cholest-24-enoyl-CoA => FAD + (25S)-3alpha,7alpha,12alpha-Trihydroxy-5beta-cholestan-26-oyl-CoA (rxn15480, EC 1.3.99.-)
- (25R)-3alpha,7alpha,12alpha-trihydroxy-5beta-cholestan-26-oyl-CoA <=> (25S)-3alpha,7alpha,12alpha-Trihydroxy-5beta-cholestan-26-oyl-CoA (rxn51178)
Consumed in:
- A + (25S)-3alpha,7alpha,12alpha-Trihydroxy-5beta-cholestan-26-oyl-CoA <=> 3alpha,7alpha,12alpha-Trihydroxy-5beta-cholest-24-enoyl-CoA + AH2 (rxn14367, EC 1.17.99.3)
- (25S)-3alpha,7alpha,12alpha-Trihydroxy-5beta-cholestan-26-oyl-CoA + Acceptor <=> (24E)-3alpha,7alpha,12alpha-trihydroxy-5beta-cholest-24-enoyl-CoA + Donor-H2 (rxn25842, EC 1.17.99.-)
- O2 + (25S)-3alpha,7alpha,12alpha-Trihydroxy-5beta-cholestan-26-oyl-CoA => H2O2 + (24E)-3alpha,7alpha,12alpha-trihydroxy-5beta-cholest-24-en-26-oyl-CoA (rxn52337)